Pathway: spermidine biosynthesis
Organism: Streptococcus uberis (strain ATCC BAA-854 / 0140J)

Class: Amine and polyamine biosynthesis

Sub-pathway: spermidine from putrescine
Step 1 of 1: Polyamine aminopropyltransferase, gene speE (SUB1320), UniProt B9DUY3, EC 2.5.1.16
  S-adenosyl 3-(methylsulfanyl)propylamine + putrescine = S-methyl-5'-thioadenosine + spermidine + H(+) [RHEA:12721]
  Location: Cytoplasm
  Function: Catalyzes the irreversible transfer of a propylamine group from the amino donor S-adenosylmethioninamine (decarboxy-AdoMet) to putrescine (1,4-diaminobutane) to yield spermidine.
  Evidence for the pathway: by sequence model
